# Palmitoyltransferase PFA4 (PFA4, YOL003C, UniProt Q12006); also called Protein fatty acyltransferase 4

Organism: Saccharomyces cerevisiae S288C
EC: 2.3.1.225
Location: Endoplasmic reticulum membrane; Multi-pass membrane protein
General function: Involved in protein-cysteine S-palmitoleyltransferase a
Specific function: Can palmitoylate RAS2 in vitro

## Reactions
Palmityl-CoA + P29465 <=> P29465

## Gene Ontology
Function: zinc ion binding; binding; ion binding; cation binding; metal ion binding; transition metal ion binding

## References
PMID 8896276, PMID 9169874, PMID 17322287, PMID 12379641, PMID 15973437, PMID 16186255, PMID 16847258